Candidate Homo sapiens genes, from OCR of the figure and alias matching: ID1, HES1, IDS, HEY1
Candidate Mus musculus genes, from OCR of the figure and alias matching: Id1, tip, Hes1, Ids, Hey1

Caption: a, In wild type embryos, the Dll4-rich leading tip cell (red) of the emerging sprout activates in adjacent cells higher levels of Notch signaling which directs them to acquire a stalk cell behavior (blue). Notch activation and target gene expression (Hey and Hes) downregulates the expression of VEGFR2, VEGFR3 and Dll4, and upregulates VEGFR1 resulting in stalk cell behavior. Downstream of Smad1/5 signaling, Id proteins release the negative autoregulatory loop of Hes1 in stalk cells. Conversely, increasing levels of the Notch target Hey1 will progressively inhibit Id steady-state levels, which will then indirectly cause attenuation of the Notch pathway by Hes1 downregulation. b, Absence of Id proteins in Smad1/5 deficient ECs will result in Hes1 downregulation. High levels of VEGFR2 and Dll4, and deficient Notch target gene expression in stalk cells turn them into a tip cell-like cell phenotype (pink) and prevents the downregulation of Notch1 signaling (nuclear NICD accumulation) in the leading ‘tip’ cells. The failure to balance tip versus stalk cell ratios and to transiently stabilize stalk cells, together with impaired tip cell polarity and directed migration, is likely to cause excessive sprouting and vessel coalescence in mutant embryos.
Paper: STALK CELL PHENOTYPE DEPENDS ON INTEGRATION OF NOTCH AND SMAD1/5 SIGNALING CASCADES. Iván M. Moya, et al. Dev Cell. ;22(3):501-514. PMC4544746, F7
Pathway figure: STALK CELL PHENOTYPE DEPENDS ON INTEGRATION OF NOTCH AND SMAD1/5 SIGNALING CASCADES
